Inorganic Ion Transport and Metabolism in Escherichia coli
Subsystem of Feist2007_EcMetabol_flux2 (BioModels MODEL3023641273), a genome-scale metabolic model of Escherichia coli. It holds 105 reactions and 74 genes.

1. silver transport out via proton antiport (AGt3)
   silver [cytosol] + H [extra_organism] => H [cytosol] + silver [extra_organism]
   Genes: cusC [b0572] and cusF [b0573] and cusB [b0574] and cusA [b0575]

2. aerobactin reductase (ARBTNR1)
   2 Aerobactin + FADH2 => 2 aerobactin minus Fe3 + FAD + 2 Fe2 + 2 H  (cytosol)

3. aerobactin secretion to periplasm (ARBTNtpp)
   aerobactin minus Fe3 [cytosol] + H [periplasm] => H [cytosol] + aerobactin minus Fe3 [periplasm]

4. iron Fe2 transport out via proton antiport periplasm (FE2t3pp)
   Fe2 [cytosol] + H [periplasm] => H [cytosol] + Fe2 [periplasm]
   Genes: fieF [b3915]

5. iron II transport via ABC system periplasm (FE2abcpp)
   ATP [cytosol] + H2O [cytosol] + Fe2 [periplasm] => ADP [cytosol] + Fe2 [cytosol] + H [cytosol] + Phosphate [cytosol]
   Genes: feoB [b3409]

6. iron II transport in via proton symport periplasm (FE2t2pp)
   Fe2 [periplasm] + H [periplasm] => Fe2 [cytosol] + H [cytosol]
   Genes: mntH [b2392]

7. iron 2 transport in via permease no H (FE2tpp)
   Fe2 [periplasm] => Fe2 [cytosol]
   Genes: zupT [b3040]

8. ferroxidase (FEROpp), EC 1.16.3.1
   4 Fe2 + 4 H + O2 => 4 Fe3 + 2 H2O  (periplasm)
   Genes: cueO [b0123]

9. iron III transport via ABC system periplasm to cytoplasm (FE3abcpp), EC 3.6.3.30
   ATP [cytosol] + H2O [cytosol] + Fe3 [periplasm] => ADP [cytosol] + Fe3 [cytosol] + H [cytosol] + Phosphate [cytosol]

10. aerobactin reductase (ARBTNR2)
   2 Aerobactin + Reduced FMN => 2 aerobactin minus Fe3 + 2 Fe2 + FMN + 2 H  (cytosol)

11. aerobactin reductase (ARBTNR3)
   2 Aerobactin + Reduced riboflavin => 2 aerobactin minus Fe3 + 2 Fe2 + 2 H + Riboflavin  (cytosol)

12. aerobactin Fe loading reaction spontaneous (ARBTNexs)
   aerobactin minus Fe3 + Fe3 => Aerobactin  (extra_organism)
   Genes: none (spontaneous)

13. arsenate reductase (ASR), EC 1.20.4.1
   arsenate + 2 Reduced glutathione => arsenite + Oxidized glutathione + H2O  (cytosol)
   Genes: arsC [b3503] and grxB [b1064]

14. calcium Ca2 transport out via proton antiport periplasm (CA2t3pp)
   Calcium [cytosol] + H [periplasm] => H [cytosol] + Calcium [periplasm]
   Genes: chaA [b1216]

15. calcium sodium antiporter 11 (CAt6pp)
   Calcium [cytosol] + Sodium [periplasm] <=> Sodium [cytosol] + Calcium [periplasm]
   Genes: yrbG [b3196]

16. chloride transport out via proton antiport 21 periplasm (CLt3_2pp)
   H [cytosol] + 2 Chloride [periplasm] => 2 Chloride [cytosol] + H [periplasm]
   Genes: clcA [b0155] or clcB [b1592]

17. Cobalt Co2 ABC transporter periplasm (COBALT2abcpp)
   ATP [cytosol] + Co2 [cytosol] + H2O [cytosol] => ADP [cytosol] + H [cytosol] + Phosphate [cytosol] + Co2 [periplasm]
   Genes: zntA [b3469]

18. cobalt Co2 transport out via proton antiport periplasm (COBALT2t3pp)
   Co2 [cytosol] + H [periplasm] => H [cytosol] + Co2 [periplasm]
   Genes: fieF [b3915] or zitB [b0752]

19. cobalt transport in via permease no H (COBALT2tpp)
   Co2 [periplasm] => Co2 [cytosol]
   Genes: zupT [b3040] or corA [b3816]

20. coprogen Fe III reductase (CPGNR1)
   2 coprogen + FADH2 => 2 coprogen unloaded no Fe III + FAD + 2 Fe2 + 2 H  (cytosol)

21. coprogen unloaded secretion (CPGNUtpp)
   coprogen unloaded no Fe III [cytosol] + H [periplasm] => H [cytosol] + coprogen unloaded no Fe III [periplasm]

22. coprogen unloaded secretion extracellular (CPGNUtex)
   coprogen unloaded no Fe III [periplasm] + H [periplasm] => H [cytosol] + coprogen unloaded no Fe III [extra_organism]

23. coprogen Fe loading reaction spontaneaous (CPGNexs)
   coprogen unloaded no Fe III + Fe3 => coprogen  (extra_organism)
   Genes: none (spontaneous)

24. coprogen Fe III reductase (CPGNR2)
   2 coprogen + Reduced FMN => 2 coprogen unloaded no Fe III + 2 Fe2 + FMN + 2 H  (cytosol)

25. coprogen Fe III reductase (CPGNR3)
   2 coprogen + Reduced riboflavin => 2 coprogen unloaded no Fe III + 2 Fe2 + 2 H + Riboflavin  (cytosol)

26. Copper Cu 1 ABC transporter periplasm (CU1abcpp), EC 3.6.3.54
   ATP [cytosol] + Cu [cytosol] + H2O [cytosol] => ADP [cytosol] + H [cytosol] + Phosphate [cytosol] + Cu [periplasm]
   Genes: copA [b0484]

27. Cuprous Oxidase Cu1 (CU1Opp), EC 1.16.3
   4 Cu + 4 H + O2 => 4 Cu2 + 2 H2O  (periplasm)
   Genes: cueO [b0123]

28. copper transport in via permease no H (CU2tpp)
   Cu2 [periplasm] => Cu2 [cytosol]
   Genes: zupT [b3040]

29. Copper Cu2 ABC transporter periplasm (CU2abcpp), EC 3.6.3, 3.6.3.4
   ATP [cytosol] + Cu2 [cytosol] + H2O [cytosol] => ADP [cytosol] + H [cytosol] + Phosphate [cytosol] + Cu2 [periplasm]
   Genes: zntA [b3469]

30. Cyanide sulfurtransferase periplasmic (CYANSTpp), EC 2.8.1.1
   Hydrogen cyanide CHN + Thiosulfate => H + Sulfite + Thiocyanate CNS  (periplasm)
   Genes: pspE [b1308]

31. FMNH2 dependent monooxygenase (FDMO), EC 1.14.14.5
   Reduced FMN + Isethionic acid + O2 => FMN + Glycolaldehyde + H + H2O + Sulfite  (cytosol)
   Genes: ssuD [b0935]

32. FMNH2 dependent monooxygenase methanesulfonate (FDMO2), EC 1.14.14.34, 1.14.14.5, 1.14.14.
   Reduced FMN + methanesulfonate + O2 => Formaldehyde + FMN + H + H2O + Sulfite  (cytosol)
   Genes: ssuD [b0935]

33. FMNH2 dependent monooxygenase ethanesulfonate (FDMO3)
   ethanesulfonate + Reduced FMN + O2 => Acetaldehyde + FMN + H + H2O + Sulfite  (cytosol)
   Genes: ssuD [b0935]

34. FMNH2 dependent monooxygenase butanesulfonate (FDMO4), EC 1.14.14.5
   butanesulfonate + Reduced FMN + O2 => Butanal + FMN + H + H2O + Sulfite  (cytosol)
   Genes: ssuD [b0935]

35. FMNH2 dependent monooxygenase sulfoacetate (FDMO6)
   Reduced FMN + O2 + sulfoacetate => FMN + Glyoxylate + H + H2O + Sulfite  (cytosol)
   Genes: ssuD [b0935]

36. iron transport from ferric dicitrate via ABC system periplasm (FE3DCITabcpp)
   ATP [cytosol] + H2O [cytosol] + Fe III dicitrate [periplasm] => ADP [cytosol] + 2 Citrate [cytosol] + Fe3 [cytosol] + H [cytosol] + Phosphate [cytosol]
   Genes: fecB [b4290] and fecC [b4289] and fecD [b4288] and fecE [b4287]

37. ferric 2 3 dihydroxybenzoylserine transport via ABC system periplasm (FE3DHBZSabcpp)
   ATP [cytosol] + H2O [cytosol] + ferric 2 3 dihydroxybenzoylserine [periplasm] => ADP [cytosol] + ferric 2 3 dihydroxybenzoylserine [cytosol] + H [cytosol] + Phosphate [cytosol]
   Genes: fepB [b0592] and fepC [b0588] and fepD [b0590] and fepG [b0589]

38. release of Fe III from ferric 2 3 dihydroxybenzoylserine (FE3DHBZR)
   ferric 2 3 dihydroxybenzoylserine => 2 3 dihydroxybenzoylserine + Fe3  (cytosol)

39. ferric dicitrate transport via ABC system periplasm (FE3HOXabcpp)
   ATP [cytosol] + H2O [cytosol] + Fe III hydroxamate [periplasm] => ADP [cytosol] + Fe III hydroxamate [cytosol] + H [cytosol] + Phosphate [cytosol]
   Genes: fhuB [b0153] and fhuC [b0151] and fhuD [b0152]

40. Fe III hydroxamate reductase (FE3HOXR1)
   FADH2 + 2 Fe III hydroxamate => FAD + 2 Fe2 + 2 Fe III hydoxamate unloaded + 2 H  (cytosol)

41. Fe III hydroxamate unloaded secretion (FE3HOXUtex)
   Fe III hydoxamate unloaded [cytosol] + H [periplasm] => H [cytosol] + Fe III hydoxamate unloaded [periplasm]

42. Fe III hydroxamate unloaded secretion extracellular (FE3HOXUtpp)
   Fe III hydoxamate unloaded [periplasm] + H [periplasm] => H [cytosol] + Fe III hydoxamate unloaded [extra_organism]

43. Fe III hydroxamate Fe loading reaction spontaneaous (FE3HOXexs)
   Fe3 + Fe III hydoxamate unloaded => Fe III hydroxamate  (extra_organism)
   Genes: none (spontaneous)

44. Fe III hydroxamate reductase (FE3HOXR2)
   2 Fe III hydroxamate + Reduced FMN => 2 Fe2 + 2 Fe III hydoxamate unloaded + FMN + 2 H  (cytosol)

45. Fe III hydroxamate reductase (FE3HOXR3)
   2 Fe III hydroxamate + Reduced riboflavin => 2 Fe2 + 2 Fe III hydoxamate unloaded + 2 H + Riboflavin  (cytosol)

46. ferrichrome transport via ABC system periplasm (FECRMabcpp), EC 3.6.3.34
   ATP [cytosol] + H2O [cytosol] + Ferrichrome [periplasm] => ADP [cytosol] + Ferrichrome [cytosol] + H [cytosol] + Phosphate [cytosol]
   Genes: fhuB [b0153] and fhuC [b0151] and fhuD [b0152]

47. Ferrichrome reductase (FECRMR1)
   FADH2 + 2 Ferrichrome => FAD + 2 Fe2 + 2 Ferrichrome minus Fe III + 2 H  (cytosol)

48. ferrichrome minus Fe secretion to periplasm (FECRMUtpp)
   Ferrichrome minus Fe III [cytosol] + H [periplasm] => H [cytosol] + Ferrichrome minus Fe III [periplasm]

49. ferrichrome minus Fe secretion to extracellular (FECRMUtex)
   Ferrichrome minus Fe III [periplasm] + H [periplasm] => H [cytosol] + Ferrichrome minus Fe III [extra_organism]

50. ferrichrome Fe III loading reaction spontaneous (FECRMexs)
   Fe3 + Ferrichrome minus Fe III => Ferrichrome  (extra_organism)
   Genes: none (spontaneous)

51. Ferrichrome reductase (FECRMR2)
   2 Ferrichrome + Reduced FMN => 2 Fe2 + 2 Ferrichrome minus Fe III + FMN + 2 H  (cytosol)

52. Ferrichrome reductase (FECRMR3)
   2 Ferrichrome + Reduced riboflavin => 2 Fe2 + 2 Ferrichrome minus Fe III + 2 H + Riboflavin  (cytosol)

53. Fe enterobactin transport via ABC system periplasm (FEENTERabcpp), EC 3.6.3.34
   ATP [cytosol] + H2O [cytosol] + Fe enterobactin [periplasm] => ADP [cytosol] + Fe enterobactin [cytosol] + H [cytosol] + Phosphate [cytosol]
   Genes: fepB [b0592] and fepC [b0588] and fepD [b0590] and fepG [b0589]

54. Enterochelin Esterase Fe containing (ENTERES2)
   Fe enterobactin + 3 H2O => 3 2 3 dihydroxybenzoylserine + Fe3 + 3 H  (cytosol)
   Genes: fes [b0585]

55. Fe enterobactin reduction Fe III unloading (FEENTERR1)
   FADH2 + 2 Fe enterobactin => 2 Enterochelin + FAD + 2 Fe2 + 2 H  (cytosol)

56. Enterochelin Esterase (ENTERES), EC 3.1.1
   Enterochelin + 3 H2O => 3 2 3 dihydroxybenzoylserine + 3 H  (cytosol)
   Genes: fes [b0585]

57. Fe enterobactin reduction Fe III unloading (FEENTERR2)
   2 Fe enterobactin + Reduced FMN => 2 Enterochelin + 2 Fe2 + FMN + 2 H  (cytosol)

58. Fe enterobactin reduction Fe III unloading (FEENTERR3)
   2 Fe enterobactin + Reduced riboflavin => 2 Enterochelin + 2 Fe2 + 2 H + Riboflavin  (cytosol)

59. enterochelin transport secretion periplasm (FEENTERtex)
   Enterochelin [periplasm] + H [periplasm] => H [cytosol] + Enterochelin [extra_organism]

60. enterobactin Fe III binding spontaneous (FEENTERexs)
   Enterochelin + Fe3 => Fe enterobactin  (extra_organism)
   Genes: none (spontaneous)

61. ferroxamine transport via ABC system periplasm (FEOXAMabcpp)
   ATP [cytosol] + H2O [cytosol] + ferroxamine [periplasm] => ADP [cytosol] + ferroxamine [cytosol] + H [cytosol] + Phosphate [cytosol]
   Genes: fhuB [b0153] and fhuC [b0151] and fhuD [b0152]

62. ferroxamine reductase (FEOXAMR1)
   FADH2 + 2 ferroxamine => FAD + 2 Fe2 + 2 ferroxamine minus Fe 3 + 2 H  (cytosol)

63. ferroxamine minus Fe3 secretion to periplasm (FEOXAMUtpp)
   ferroxamine minus Fe 3 [cytosol] + H [periplasm] => H [cytosol] + ferroxamine minus Fe 3 [periplasm]

64. ferroxamine minus Fe3 secretion to extracellular (FEOXAMUtex)
   ferroxamine minus Fe 3 [periplasm] + H [periplasm] => H [cytosol] + ferroxamine minus Fe 3 [extra_organism]

65. ferroxamine Fe3 loading reaction spontaneous (FEOXAMexs)
   Fe3 + ferroxamine minus Fe 3 => ferroxamine  (extra_organism)
   Genes: none (spontaneous)

66. ferroxamine reductase (FEOXAMR2)
   2 ferroxamine + Reduced FMN => 2 Fe2 + 2 ferroxamine minus Fe 3 + FMN + 2 H  (cytosol)

67. ferroxamine reductase (FEOXAMR3)
   2 ferroxamine + Reduced riboflavin => 2 Fe2 + 2 ferroxamine minus Fe 3 + 2 H + Riboflavin  (cytosol)

68. Hydrogen sulfide oxidation (H2SO)
   Hydrogen sulfide + 2 O2 => 2 H + Sulfate  (cytosol)

69. Mercury Hg2 ABC transporter periplasm (HG2abcpp)
   ATP [cytosol] + H2O [cytosol] + Hg2 [cytosol] => ADP [cytosol] + H [cytosol] + Phosphate [cytosol] + Hg2 [periplasm]
   Genes: zntA [b3469]

70. mercury Hg2 transport out via proton antiport periplasm (HG2t3pp)
   Hg2 [cytosol] + H [periplasm] => H [cytosol] + Hg2 [periplasm]
   Genes: fieF [b3915]

71. magnesium Mg2 transport inout via proton antiport periplasm (MG2t3_2pp)
   2 H [cytosol] + magnesium [periplasm] <=> magnesium [cytosol] + 2 H [periplasm]

72. magnesium 2 transport in via diffusion (MG2tpp)
   magnesium [periplasm] => magnesium [cytosol]
   Genes: corA [b3816]

73. Magnesium Mg2 ABC transporter ubtake periplasm (MG2uabcpp), EC 3.6.3.2
   ATP [cytosol] + H2O [cytosol] + magnesium [periplasm] => ADP [cytosol] + H [cytosol] + magnesium [cytosol] + Phosphate [cytosol]
   Genes: mgtA [b4242]

74. molybdate transport via ABC system periplasm (MOBDabcpp), EC 3.6.3.29
   ATP [cytosol] + H2O [cytosol] + Molybdate [periplasm] => ADP [cytosol] + H [cytosol] + Molybdate [cytosol] + Phosphate [cytosol]
   Genes: (cysA [b2422] and cysP [b2425] and cysU [b2424] and cysW [b2423]) or (modA [b0763] and modB [b0764] and modC [b0765]) or (cysA [b2422] and cysU [b2424] and cysW [b2423] and sbp [b3917])

75. nitrious oxide transport diffusion (N2Otpp)
   Nitrous oxide [periplasm] <=> Nitrous oxide [cytosol]
   Genes: none (spontaneous)

76. sodium proton antiporter HNA is 15 periplasm (NAt3_1p5pp)
   2 Sodium [cytosol] + 3 H [periplasm] => 3 H [cytosol] + 2 Sodium [periplasm]
   Genes: nhaB [b1186]

77. sodium proton antiporter HNA is 2 periplasm (NAt3_2pp)
   Sodium [cytosol] + 2 H [periplasm] => 2 H [cytosol] + Sodium [periplasm]
   Genes: nhaA [b0019]

78. sodium transport out via proton antiport cytoplasm to periplasm (NAt3pp)
   Sodium [cytosol] + H [periplasm] => H [cytosol] + Sodium [periplasm]
   Genes: mdfA [b0842] or chaA [b1216]

79. ammonia reversible transport periplasm (NH4tpp)
   Ammonium [periplasm] <=> Ammonium [cytosol]
   Genes: amtB [b0451] (can also be spontaneous)

80. NO transport diffusion (NOtpp)
   Nitric oxide NO [periplasm] <=> Nitric oxide NO [cytosol]
   Genes: none (spontaneous)

81. o2 transport via diffusion periplasm (O2tpp)
   O2 [periplasm] <=> O2 [cytosol]
   Genes: none (spontaneous)

82. phosphate reversible transport via symport periplasm (PIt2rpp)
   H [periplasm] + Phosphate [periplasm] <=> H [cytosol] + Phosphate [cytosol]
   Genes: pitB [b2987] or pitA [b3493]

83. phosphate transport via ABC system uptake periplasm (PIuabcpp), EC 3.6.3.27
   ATP [cytosol] + H2O [cytosol] + Phosphate [periplasm] => ADP [cytosol] + H [cytosol] + 2 Phosphate [cytosol]
   Genes: pstA [b3726] and pstB [b3725] and pstC [b3727] and pstS [b3728]

84. SO2 transport via diffusion periplasm (SO2tpp)
   sulfur dioxide [periplasm] <=> sulfur dioxide [cytosol]
   Genes: none (spontaneous)

85. sulfate transport via ABC system periplasm (SULabcpp), EC 3.6.3.25
   ATP [cytosol] + H2O [cytosol] + Sulfate [periplasm] => ADP [cytosol] + H [cytosol] + Phosphate [cytosol] + Sulfate [cytosol]
   Genes: (cysA [b2422] and cysU [b2424] and cysW [b2423] and sbp [b3917]) or (modA [b0763] and modB [b0764] and modC [b0765]) or (cysA [b2422] and cysP [b2425] and cysU [b2424] and cysW [b2423])

86. thiosulfate transport via ABC system periplasm (TSULabcpp), EC 3.6.3.25
   ATP [cytosol] + H2O [cytosol] + Thiosulfate [periplasm] => ADP [cytosol] + H [cytosol] + Phosphate [cytosol] + Thiosulfate [cytosol]
   Genes: (cysA [b2422] and cysP [b2425] and cysU [b2424] and cysW [b2423]) or (cysA [b2422] and cysU [b2424] and cysW [b2423] and sbp [b3917])

87. tungstate transport via ABC system periplasm (TUNGSabcpp), EC 3.6.3.55
   ATP [cytosol] + H2O [cytosol] + tungstate [periplasm] => ADP [cytosol] + H [cytosol] + Phosphate [cytosol] + tungstate [cytosol]
   Genes: modA [b0763] and modB [b0764] and modC [b0765]

88. Cadmium Cd2 ABC transporter periplasm (CD2abcpp), EC 3.6.3.3, 3.6.3.46
   ATP [cytosol] + Cadmium [cytosol] + H2O [cytosol] => ADP [cytosol] + H [cytosol] + Phosphate [cytosol] + Cadmium [periplasm]
   Genes: zntA [b3469]

89. cadmium 2 transport in via permease no H (CD2tpp)
   Cadmium [periplasm] => Cadmium [cytosol]
   Genes: zupT [b3040]

90. cadmium Cd2 transport out via proton antiport periplasm (CD2t3pp)
   Cadmium [cytosol] + H [periplasm] => H [cytosol] + Cadmium [periplasm]
   Genes: zitB [b0752] or fieF [b3915]

91. Potassium ABC transporter periplasm (Kabcpp), EC 3.6.3.10, 3.6.3.12
   ATP [cytosol] + H2O [cytosol] + potassium [periplasm] => ADP [cytosol] + H [cytosol] + potassium [cytosol] + Phosphate [cytosol]
   Genes: kdpA [b0698] and kdpB [b0697] and kdpC [b0696]

92. potassium transport out via proton antiport periplasm (Kt3pp)
   potassium [cytosol] + H [periplasm] => H [cytosol] + potassium [periplasm]
   Genes: kefB [b3350] or kefC [b0047] or chaA [b1216] or mdfA [b0842]

93. potassium transport in via proton symport periplasm (Kt2pp)
   H [periplasm] + potassium [periplasm] => H [cytosol] + potassium [cytosol]
   Genes: kch [b1250] or (sapD [b1291] and trkA [b3290] and trkG [b1363]) or kup [b3747] or (sapD [b1291] and trkA [b3290] and trkH [b3849])

94. manganese Mn2 transport out via proton antiport periplasm (MN2t3pp)
   Mn2 [cytosol] + H [periplasm] => H [cytosol] + Mn2 [periplasm]
   Genes: fieF [b3915] or zitB [b0752]

95. manganese transport in via permease no H (MN2tpp)
   Mn2 [periplasm] => Mn2 [cytosol]
   Genes: zupT [b3040]

96. Nickle Ni2 ABC transporter periplasm (NI2abcpp), EC 3.6.3.24
   ATP [cytosol] + H2O [cytosol] + nickel [cytosol] => ADP [cytosol] + H [cytosol] + Phosphate [cytosol] + nickel [periplasm]
   Genes: zntA [b3469]

97. nickel 2 transport in via permease no H (NI2tpp)
   nickel [periplasm] => nickel [cytosol]
   Genes: corA [b3816]

98. nickle Ni2 transport out via proton antiport periplasm (NI2t3pp)
   nickel [cytosol] + H [periplasm] => H [cytosol] + nickel [periplasm]
   Genes: fieF [b3915] or zitB [b0752]

99. nickel transport via ABC system uptake periplasm (NI2uabcpp), EC 3.6.3.24
   ATP [cytosol] + H2O [cytosol] + nickel [periplasm] => ADP [cytosol] + H [cytosol] + nickel [cytosol] + Phosphate [cytosol]
   Genes: mgtA [b4242] or (nikA [b3476] and nikB [b3477] and nikC [b3478] and nikD [b3479] and nikE [b3480])

100. nitrite transport in via proton symport reversible periplasm (NO2t2rpp)
   H [periplasm] + Nitrite [periplasm] <=> H [cytosol] + Nitrite [cytosol]
   Genes: narK [b1223] or nirC [b3367] Closed in the default model.

101. nitrate transport in via nitrite antiport periplasm (NO3t7pp)
   Nitrite [cytosol] + Nitrate [periplasm] => Nitrate [cytosol] + Nitrite [periplasm]
   Genes: narK [b1223] or narU [b1469]

102. Zinc Zn2 ABC transporter periplasm (ZN2abcpp), EC 3.6.3.5
   ATP [cytosol] + H2O [cytosol] + Zinc [cytosol] => ADP [cytosol] + H [cytosol] + Phosphate [cytosol] + Zinc [periplasm]
   Genes: zntA [b3469]

103. zinc transport in via permease no H (ZN2tpp)
   Zinc [periplasm] => Zinc [cytosol]
   Genes: zupT [b3040]

104. zinc Zn2 transport out via proton antiport periplasm (ZN2t3pp)
   Zinc [cytosol] + H [periplasm] => H [cytosol] + Zinc [periplasm]
   Genes: zitB [b0752] or fieF [b3915]

105. zinc Zn2 transport via ABC system periplasm (ZNabcpp), EC 3.6.3.5
   ATP [cytosol] + H2O [cytosol] + Zinc [periplasm] => ADP [cytosol] + H [cytosol] + Phosphate [cytosol] + Zinc [cytosol]
   Genes: znuA [b1857] and znuB [b1859] and znuC [b1858]